DNAAF5 (Homo sapiens): relations recorded in Comparative Toxicogenomics Database
This database curates links between chemicals and genes. Its gene-to-gene pairs are inferred by rule, often only because both genes are linked to the same chemical, so the cited papers may not show a direct effect.

DNAAF5 has its expression controlled by INS [PMID 28628672].
DNAAF5 is affected by 2-methylcholine [PMID 21179406]; 2-palmitoylglycerol [PMID 37199045]; 3-isobutyl-1-methyl-7H-xanthine [PMID 28628672]; 4,4'-sulfonyldiphenol [PMID 28628672, 31601247]; Copper [PMID 20971185]; acrylamide [PMID 32763439]; aflatoxin B1 [PMID 30157460]; benzo[a]pyrene [PMID 26238291, 30157460]; benzo[a]pyrene diol epoxide I [PMID 26238291]; bisphenol A [PMID 25047013, 25181051, 31601247]; bisphenol F [PMID 28628672, 31601247]; bortezomib [PMID 20977926]; crocidolite asbestos [PMID 18687144]; dexamethasone [PMID 28628672]; dicrotophos [PMID 28302478]; fulvestrant [PMID 31601247]; hydralazine [PMID 17183730]; indometacin [PMID 28628672]; ivermectin [PMID 32959892]; paracetamol [PMID 21420995]; perfluorohexanesulfonic acid [PMID 25812627]; perfluorononanoic acid [PMID 25812627]; sodium arsenite [PMID 34032870]; trichostatin A [PMID 28542535]; valproic acid [PMID 17183730, 23179753, 25979313].